# MetR regulon

Organism: Psychromonas ingrahamii 37
Source: RegPrecise 3
Regulator type: Transcription factor
Regulation mode: repressor (activator)
Size: 2 genes in 2 operons
Method: comparative genomics reconstruction; positions are relative to the first gene's start codon

Regulated operons:
Operon metE
  Site: TATGAATTTACCTCATG at -113 (score 4.8)
  metE (Ping_3386): 5-methyltetrahydropteroyltriglutamate--homocysteine methyltransferase (EC 2.1.1.14)
Operon metR
  Sites: TTTGAATGGTATACATG at -200 (score 4.5); TATGAATTTTTTTCAAG at -61 (score 5.5)
  metR (Ping_1476): Homocysteine-responsive transcriptional regulator of methionine metabolism, LysR family

Biological process: Methionine biosynthesis
Effector: Homocysteine
Regulator family: LysR
Regulator locus tag: Ping_1476
Regulog: MetR - Psychromonadaceae/Aeromonadales
